Cystathionine beta-synthase (CBS, UniProt P35520)

Organism: Homo sapiens
Cofactors: Pyridoxal 5'-phosphate
EC: 4.2.1.22
Copies in the complex: 4

Function
Only known pyridoxal phosphate-dependent enzyme that contains heme. Important regulator of hydrogen sulfide, especially in the brain, utilizing cysteine instead of serine to catalyze the formation of hydrogen sulfide. Hydrogen sulfide is a gastratransmitter with signaling and cytoprotective effects such as acting as a neuromodulator in the brain to protect neurons against hypoxic injury (By similarity).

Reactions catalysed
L-Serine + Selenohomocysteine => Selenocystathionine + Water
Homocysteine + L-Serine => Water + L-Cystathionine
L-Homoserine + L-Serine => L-Cystathionine + Water